Pathway figure: Canonical Wnt/Beta-catenin signalling pathway
Paper: Pathogenesis of colorectal carcinoma and therapeutic implications: the roles of the ubiquitin–proteasome system and Cox-2. Ioannis A Voutsadakis. J Cell Mol Med. 2007 Mar;11(2):252-285. PMC3822826, F2
Text mining of the figure suggests these Homo sapiens genes: WNT1, GSK3B, APC, CTNNB1, TCF4

Caption: The canonical Wnt/β-catenin signalling pathway. A. When Wnt1 is active, kinase GSK3β is inactivated and β-catenin is free to enter the nucleus and begin transcription in co-operation with TCF4. B. When Frizzled is not ligated by Wnt1, GSK3β remains active and in co-operation with APC, axin, conductin and Casein kinase II phosphorylates β-catenin, which is then targeted for proteasome degradation.TCF4 remains associated with the inhibitor Groucho and transcription is not initiated.
